References for The Pore-forming NADPH-dependent 1-Acyldihydroxyacetone Phosphate Reductase (Ayr1) Family (TC 1.A.115)
============================================================

Checchetto, V. and I. Szabo. (2018). Novel Channels of the Outer Membrane of Mitochondria: Recent Discoveries Change Our View. Bioessays 40: e1700232.
Krüger, V., T. Becker, L. Becker, M. Montilla-Martinez, L. Ellenrieder, F.N. Vögtle, H.E. Meyer, M.T. Ryan, N. Wiedemann, B. Warscheid, N. Pfanner, R. Wagner, and C. Meisinger. (2017). Identification of new channels by systematic analysis of the mitochondrial outer membrane. J. Cell Biol. 216: 3485-3495.